Reaction: (3E)-4-(2-hydroxyphenyl)-2-oxobut-3-enoate (MNXM2044) = 2-hydroxychromene-2-carboxylate (MNXM2181)
Mass and charge balanced.
Compounds:
- (3E)-4-(2-hydroxyphenyl)-2-oxobut-3-enoate (MNXM2044; chebi:59353), C10H7O4, charge -1, SMILES O=C([O-])C(=O)/C=C/C1=C(O)C=CC=C1
- 2-hydroxychromene-2-carboxylate (MNXM2181; chebi:59350), C10H7O4, charge -1, SMILES O=C([O-])C1(O)C=CC2=C(C=CC=C2)O1

The same reaction in each source database:
- KEGG: trans-o-Hydroxybenzylidenepyruvate <=> 2-Hydroxychromene-2-carboxylate
- MetaCyc: 2-hydroxychromene-2-carboxylate <=> trans-O-hydroxybenzylidenepyruvate
- Rhea: 2-hydroxychromene-2-carboxylate = (3E)-4-(2-hydroxyphenyl)-2-oxobut-3-enoate
- ModelSEED: trans-O-Hydroxybenzylidenepyruvate = 2-Hydroxychromene-2-carboxylate
- ModelSEED: 2-Hydroxychromene-2-carboxylate = trans-O-Hydroxybenzylidenepyruvate

Names: 2-hydroxy-2H-chromene-2-carboxylate---(3E)-4-(2-hydroxyphenyl)-2-oxobut-3-enoate isomerase; 2-hydroxy-2H-chromene-2-carboxylate-(3E)-4-(2-hydroxyphenyl)-2-oxobut-3-enoate isomerase; 2-hydroxychromene-2-carboxylate isomerase; 2-hydroxychromene-2-carboxylic acid isomerase; 2HC2CA isomerase; HCCA isomerase; R05137; rxn870_x; rxn870_v
EC numbers: 5.3.99.-; 5.99.1.4 (2-hydroxychromene-2-carboxylate isomerase)
Source identifiers: KEGG R05137, MetaCyc RXNN-386, Rhea 27401, ModelSEED rxn03485, ModelSEED rxn32001, ModelSEED rxn32002
MetaNetX MNXR109347
